EC 1.14.12.22: carbazole 1,9a-dioxygenase (BRENDA) (part 1 of 2)
Synonyms: CarAa, CarAc, carbazole dioxygenase, CARDO, CARDO-F, CARDO-R
KEGG pathways: Microbial metabolism in diverse environments; Naphthalene degradation; Polycyclic aromatic hydrocarbon degradation
MetaCyc pathways: biphenyl degradation; carbazole degradation; dibenzofuran degradation; fluorene degradation I; fluorene degradation II; naphthalene degradation (aerobic)

Inoue, K.; Ashikawa, Y.; Usami, Y.; Noguchi, H.; Fujimoto, Z.; Yamane, H.; Nojiri, H. Crystallization and preliminary X-ray diffraction studies of the terminal oxygenase component of carbazole 1,9a-dioxygenase from Nocardioides aromaticivorans IC177 (2006), Acta Crystallogr. Sect. F, 62, 1212-1214.
Organisms: Nocardioides aromaticivorans, Nocardioides aromaticivorans IC177
Protein: carAc (Q2HWH6), carAa (Q2HWI0) (carAc (Q2HWH6): ferredoxin component; carAa (Q2HWI0): terminal oxygenase component CarAa) [Nocardioides aromaticivorans, Nocardioides aromaticivorans IC177]
Subunits: x * 12300, calculated, x * 13000, SDS-PAGE, for ferredoxin component CARDO-F [Nocardioides aromaticivorans]; trimer (3 * 43900, calculated, and 45000, SDS-PAGE of terminal oxygenase component) [Nocardioides aromaticivorans]
Molecular weight: 12300 Da (x * 12300, calculated, x * 13000, SDS-PAGE, for ferredoxin component CARDO-F) [Nocardioides aromaticivorans]; 13000 Da (x * 12300, calculated, x * 13000, SDS-PAGE, for ferredoxin component CARDO-F) [Nocardioides aromaticivorans]; 43900 Da (3 * 43900, calculated, and 45000, SDS-PAGE of terminal oxygenase component) [Nocardioides aromaticivorans]; 124000 Da (gel filtration of terminal oxygenase component) [Nocardioides aromaticivorans]
Crystal structure: crystallization of ferredoxin component, to 2.0 A resolution, space group P41212 [Nocardioides aromaticivorans]; terminal oxygenase component, to 2.3 A resolution, space group C2 [Nocardioides aromaticivorans]
Names used: CARDO-F (ferredoxin component) [Nocardioides aromaticivorans]

Ashikawa, Y.; Uchimura, H.; Fujimoto, Z.; Inoue, K.; Noguchi, H.; Yamane, H.; Nojiri, H. Crystallization and preliminary X-ray diffraction studies of the ferredoxin reductase component in the Rieske nonhaem iron oxygenase system carbazole 1,9a-dioxygenase (2007), Acta Crystallogr. Sect. F, 63, 499-502.
Organisms: Janthinobacterium sp. J3
Protein: carAd (Q84II0) (ferredoxin reductase subunit CarAd)
Subunits: x * 36000, SDS-PAGE of ferredoxin reductuase subunit
Molecular weight: 36000 Da (x * 36000, SDS-PAGE of ferredoxin reductuase subunit)
Crystal structure: crystallization of ferredoxin reductase subunit CARDO-R using the hanging-drop vapour-diffusion method with the precipitant PEG 8000 results in two crystal types. The type I crystal diffract to a maximum resolution of 2.80 A and belong to space group P42212, with unit cell parameters a, b of 158.7, c of 81.4 A. The type II crystal diffracts to 2.60 A resolution and belongs to the same space group, with unit-cell parameters a, b of 161.8, c of 79.5 A
Cloning: expression in Escherichia coli
Names used: CARDO-R (ferredoxin reductase subunit)

Umeda, T.; Katsuki, J.; Ashikawa, Y.; Usami, Y.; Inoue, K.; Noguchi, H.; Fujimoto, Z.; Yamane, H.; Nojiri, H. Crystallization and preliminary X-ray diffraction studies of a terminal oxygenase of carbazole 1,9a-dioxygenase from Novosphingobium sp. KA1 (2010), Acta Crystallogr. Sect. F, 66, 1480-1483.
Organisms: Sphingomonas sp., Sphingomonas sp. KA1
Protein: carAaII (Q2PFA6) [Sphingomonas sp., Sphingomonas sp. KA1]
Crystal structure: CARDO of Novosphingobium sp. KA1 consists of a terminal oxygenase, Oxy, a putidaredoxin-type ferredoxin and a ferredoxin-NADH oxidoreductase. Crystallization of the oxygenase component to 2.1 A resolution, space group P21 [Sphingomonas sp.]
Cloning: expression in Escherichia coli [Sphingomonas sp.]
Purification: recombinant enzyme [Sphingomonas sp.]

Umeda, T.; Katsuki, J.; Ashikawa, Y.; Usami, Y.; Inoue, K.; Noguchi, H.; Fujimoto, Z.; Yamane, H.; Nojiri, H. Crystallization and preliminary X-ray diffraction studies of a ferredoxin reductase component of carbazole 1,9a-dioxygenase from Novosphingobium sp. KA1 (2010), Acta Crystallogr. Sect. F, 66, 712-714.
Organisms: Sphingomonas sp., Sphingomonas sp. KA1
Molecular weight: 38800 Da (gel filtration) [Sphingomonas sp.]
Crystal structure: CARDO of Novosphingobium sp. KA1 consists of a terminal oxygenase, a putidaredoxin-type ferredoxin and a ferredoxin-NADH oxidoreductase. Crystallization of the ferredoxin reductase component to 1.58 A resolution, space group P32, with unit-cell parameters a = b = 92.2, c = 78.6 A [Sphingomonas sp.]
Cloning: expression in Escherichia coli [Sphingomonas sp.]
Purification: recombinant enzyme [Sphingomonas sp.]
Names used: CARDO [Sphingomonas sp.]

Nam, J.-W.; Nojiri, H.; Noguchi, H.; Uchimura, H.; Yoshida, T.; Habe, H.; Yamane, H.; Omori, T. Purification and characterization of carbazole 1,9a-dioxygenase, a three-component dioxygenase system of Pseudomonas resinovorans strain CA10 (2002), Appl. Environ. Microbiol., 68, 5882-5890.
Organisms: Pseudomonas resinovorans, Pseudomonas resinovorans CA10
Protein: carAd (Q8GI14), carAc (Q8GI16) (carAd (Q8GI14): ferredoxin reductase subunit CarAd; carAc (Q8GI16): ferredoxin subunit CarAc) [Pseudomonas resinovorans, Pseudomonas resinovorans CA10]
Substrates and products: carbazole + NADH + H+ + O2 -> 2'-aminobiphenyl-2,3-diol + NAD+ [Pseudomonas resinovorans, Pseudomonas resinovorans CA10]; carbazole + NADPH + H+ + O2 -> 2'-aminobiphenyl-2,3-diol + NADP+ [Pseudomonas resinovorans, Pseudomonas resinovorans CA10]; in the presence of NADH, His-tagged ferrdoxin subunit CarAc is reduced by His-tagged ferredoxin reductase CarAd. Terminal oxygenase subunit CarAa is reduced by His-tagged CarAc, His-tagged CarAd, and NADH. The three purified proteins CarAa, CarAc and CarAd can reconstitute the CARDO activity in vitro. In the reconstituted CARDO system, His-tagged CarAc is indispensable for electron transport, while His-tagged CarAd can be replaced by some unrelated reductases [Pseudomonas resinovorans, Pseudomonas resinovorans CA10]; in the presence of NADH, His-tagged ferrdoxin subunit CarAc is reduced by His-tagged ferredoxin reductase CarAd. The three purified proteins CarAa, CarAc and CarAd can reconstitute the CARDO activity in vitro. In the reconstituted CARDO system, His-tagged CarAc is indispensable for electron transport, while His-tagged CarAd can be replaced by some unrelated reductases [Pseudomonas resinovorans, Pseudomonas resinovorans CA10]; terminal oxygenase subunit CarAa is reduced by His-tagged ferredoxin CarAc, His-tagged ferredoxin reductase CarAd, and NADH. The three purified proteins can reconstitute the CARDO activity in vitro. In the reconstituted CARDO system, His-tagged CarAc is indispensable for electron transport, while His-tagged CarAd can be replaced by some unrelated reductases [Pseudomonas resinovorans, Pseudomonas resinovorans CA10]
Cofactors: FAD (1 mol of His-tagged CarAd contains 1 mol of FAD) [Pseudomonas resinovorans]; NADH (both NADH and NADPH are effective as electron donors for His-tagged ferrdoxin reductase CarAd. The ratio kcat/Km for NADH is 22.3-fold higher than that for NADPH in the 2,6-dichlorophenolindophenol reductase assay) [Pseudomonas resinovorans]; NADPH (both NADH and NADPH are effective as electron donors for His-tagged ferrdoxin reductase CarAd. The ratio kcat/Km for NADH is 22.3-fold higher than that for NADPH in the 2,6-dichlorophenolindophenol reductase assay) [Pseudomonas resinovorans]
Metals and ions: Iron (subunit CarAc, one Rieske type [2Fe-2S] cluster per monomer protein. The iron and sulfur contents of His-tagged CarAc are 1.7 to 1.9 and 1.3 to 1.6 mol/mol of protein, respectively) [Pseudomonas resinovorans]; Iron (subunit CarAd, one Rieske type [2Fe-2S] cluster per monomer protein. The iron and sulfur contents of His-tagged CarAc are 1.8 to 2.0 and 1.8 to 1.9 mol/mol of protein, respectively) [Pseudomonas resinovorans]; Iron (terminal oxygenase subunit contains one Rieske type [2Fe2S] cluster and one mononuclear iron center in each monomer) [Pseudomonas resinovorans]
KM: 0.0034 mM for NADH (CarAd activity, electron acceptor 2,6-dichlorophenolindophenol, pH 7.5, 30°C) [Pseudomonas resinovorans]; 0.182 mM for NADPH (CarAd activity, electron acceptor 2,6-dichlorophenolindophenol, pH 7.5, 30°C) [Pseudomonas resinovorans]
kcat/KM: 130 mM-1 s-1 for NADPH (CarAd activity, electron acceptor 2,6-dichlorophenolindophenol, pH 7.5, 30°C) [Pseudomonas resinovorans]; 2900 mM-1 s-1 for NADH (CarAd activity, electron acceptor 2,6-dichlorophenolindophenol, pH 7.5, 30°C) [Pseudomonas resinovorans]
Subunits: monomer (1 * 13000, SDS-PAGE, subunit CarAc) [Pseudomonas resinovorans]; monomer (1 * 37000, SDS-PAGE, subunit CarAd) [Pseudomonas resinovorans]; trimer (3 * 44000, SDS-PAGE, 3 * 43782, calculated, subunit CarAa) [Pseudomonas resinovorans]
Molecular weight: 13000 Da (gel filtration) [Pseudomonas resinovorans]; 37000 Da (gel filtration) [Pseudomonas resinovorans]; 43782 Da (3 * 44000, SDS-PAGE, 3 * 43782, calculated, subunit CarAa) [Pseudomonas resinovorans]; 44000 Da (3 * 44000, SDS-PAGE, 3 * 43782, calculated, subunit CarAa) [Pseudomonas resinovorans]; 132000 Da (gel filtration, subunit CarAa) [Pseudomonas resinovorans]
pH optimum: 7.5 [Pseudomonas resinovorans]; 7.5-8.5 (maximum cytochrome c reductase activity of subunit CarAd) [Pseudomonas resinovorans]
Temperature optimum: 30 °C [Pseudomonas resinovorans]; 35-45 °C (maximum cytochrome c reductase activity of subunit CarAd) [Pseudomonas resinovorans]
Storage: 0°C 10% glycerol, 8 days, more than 90% residual activity, isolated subunit CarAa [Pseudomonas resinovorans]; 0°C 50 mM Tris-HCl pH 7.5, 24 h, 90% residual activity, reconstitued CARDO system [Pseudomonas resinovorans]; 0°C, 10 h, full activity, and 100 h, 93% residual activiy, ferredoxin reductase subunit CarAd [Pseudomonas resinovorans]; 0°C, 10% glycerol, 8 days, more than 90% residual activity for isolated subunit CarAa [Pseudomonas resinovorans]; 0°C, 50 mM Tris-HCl pH 7.5, 24 h, 90% residual activity for reconstituted CARDO system [Pseudomonas resinovorans]; 4°C, 10% glycerol, 24 h, full activity for isolated subunit CarAa [Pseudomonas resinovorans]; 4°C, 10% glycerol, 24 h, full activity, isolated subunit CarAa [Pseudomonas resinovorans]
Cloning: expression of ferredoxin subunit CarAc in Escherichia coli, His-tagged [Pseudomonas resinovorans]; expression of terminal oxygenase CarAa in Escherichia coli in native form [Pseudomonas resinovorans]
Purification: recombinant protein [Pseudomonas resinovorans]

Yu, B.; Xu, P.; Zhu, S.; Cai, X.; Wang, Y.; Li, L.; Li, F.; Liu, X.; Ma, C. Selective biodegradation of S and N heterocycles by a recombinant Rhodococcus erythropolis strain containing carbazole dioxygenase (2006), Appl. Environ. Microbiol., 72, 2235-2238.
Organisms: Pseudomonas sp., Pseudomonas sp. CA10
Substrates and products: carbazole + NAD(P)H + H+ + O2 -> 2'-aminobiphenyl-2,3-diol + NAD(P)+ [Pseudomonas sp., Pseudomonas sp. CA10]; dibenzothiophene + NAD(P)H + H+ + O2 -> dibenzothiophene-5-oxide + NAD(P)+ [Pseudomonas sp., Pseudomonas sp. CA10]
Cofactors: NAD(P)H [Pseudomonas sp.]
Cloning: expression of genes CarAacd in Rhodococcus erythropolis [Pseudomonas sp.]
Application: degradation (expression of genes CarAacd in dibenzothiophene degrader Rhodococcus erythropolis results in a strain capable of efficiently degrading dibenzothiophene and carbazole simultaneously. About 37% of the carbazole present, 0.8% by weight, is removed after treatment for 24 h.The recombinant strain can also degrade various alkylated derivatives of carbazole and dibenzothiophene in FS4800 crude oil by just a one-step bioprocess) [Pseudomonas sp.]

Saiki, Y.; Habe, H.; Yuuki, T.; Ikeda, M.; Yoshida, T.; Nojiri, H.; Omori, T. Rhizoremediation of dioxin-like compounds by a recombinant Rhizobium tropici strain expressing carbazole 1,9a-dioxygenase constitutively (2003), Biosci. Biotechnol. Biochem., 67, 1144-1148.
Organisms: Sphingomonas sp., Sphingomonas sp. KA1
Variants: degradation (constitutive expression of terminal oxygenase subunit in Rhizobium tropici. In water-cultured siratro rhizospheres inoculated with the recombinant strain, 48% of the initial 25 microg dibenzofuran is removed within 3 days, and similar results are obtained in soil-cultured siratro rhizosperes using sterile vermiculite. In non-sterile field soils, the inoculated recombinant strain can grow on the siratro root in all soils tested, except for wet paddy field) [Sphingomonas sp.]
Cloning: expression of terminal oxygenase subunit in Rhizobium tropici [Sphingomonas sp.]

Uchimura, H.; Horisaki, T.; Umeda, T.; Noguchi, H.; Usami, Y.; Li, L.; Terada, T.; Nakamura, S.; Shimizu, K.; Takemura, T.; Habe, H.; Furihata, K.; Omori, T.; Yamane, H.; Nojiri, H. Alteration of the substrate specificity of the angular dioxygenase carbazole 1,9a-dioxygenase (2008), Biosci. Biotechnol. Biochem., 72, 3237-3248.
Organisms: Janthinobacterium sp. J3
Substrates and products: anthracene + NAD(P)H + H+ + O2 -> cis-1,2-dihydroxy-1,2-dihydroanthracene + NAD(P)+; carbazole + NAD(P)H + H+ + O2 -> 2'-aminobiphenyl-2,3-diol + NAD(P)+; dibenzo-p-dioxin + NAD(P)H + H+ + O2 -> 2,2',3-trihydroxydiphenyl ether + NAD(P)+; dibenzothiophene + NAD(P)H + H+ + O2 -> dibenzothiophene-5-oxide + NAD(P)+; fluoranthene + NAD(P)H + H+ + O2 -> cis-2,3-dihydroxy-2,3-dihydrofluoranthene + NAD(P)+ (poor substrate); fluorene + NAD(P)H + H+ + O2 -> 9-hydroxyfluorene + NAD(P)+
Cofactors: NAD(P)H
Variants: F275A (mutation in oxygenase component. Decrease in activity with carbazole, dibenzo-p-dioxin, anthracene, very low activity with fluorene, fluoranthene); F275I (mutation in oxygenase component. Decrease in activity with carbazole, very low activtiy with dibenzo-p-dioxin, anthracene, fluorene, fluoranthene); F275L (mutation in oxygenase component. Decrease in activity with carbazole, very low activtiy with dibenzo-p-dioxin, anthracene, fluorene, fluoranthene); F275V (mutation in oxygenase component. Decrease in activity with carbazole, very low activtiy with dibenzo-p-dioxin, anthracene, fluorene, fluoranthene); F275W (mutation in oxygenase component. Decrease in activity with carbazole, wild-type like activity with dibenzo-p-dioxin, anthracene, fluorene, fluoranthene); F329A (mutation in oxygenase component. Decrease in activity with carbazole, dibenzo-p-dioxin, anthracene, very low activity with fluorene, fluoranthene); F329I (mutation in oxygenase component. Strong decrease in activity with all substrates tested); F329L (mutation in oxygenase component. Strong decrease in activity with all substrates tested); F329V (mutation in oxygenase component. Strong decrease in activity with all substrates tested); F329W (mutation in oxygenase component. Strong decrease in activity with all substrates tested); I262A (mutation in oxygenase component. Decrease in activity with carbazole, dibenzo-p-dioxin, anthracene, very low activity with fluorene, fluoranthene); I262L (mutation in oxygenase component. Increase in activity with anthracene); I262V (mutation in oxygenase component. Decrease in activity with carbazole, dibenzo-p-dioxin, anthracene, very low activity with fluorene, fluoranthene); I262W (mutation in oxygenase component. Decrease in activity with carbazole, dibenzo-p-dioxin, anthracene, very low activity with fluorene, fluoranthene); Q282N (mutation in oxygenase component. Decrease in activity with carbazole, very low activtiy with dibenzo-p-dioxin, anthracene, fluorene, fluoranthene); Q282S (mutation in oxygenase component. Decrease in activity with carbazole, very low activtiy with dibenzo-p-dioxin, anthracene, fluorene, fluoranthene); Q282Y (mutation in oxygenase component. Decrease in activity with carbazole, very low activtiy with dibenzo-p-dioxin, anthracene, fluorene, fluoranthene)
Crystal structure: docking simulation of dibenzo-p-dioxin to wild-type CARDO oxygenase

Takagi, T.; Nojiri, H.; Yoshida, T.; Habe, H.; Omori, T. Detailed comparison between the substrate specificities of two angular dioxygenases, dibenzofuran 4,4a-dioxygenase from Terrabacter sp. and carbazole 1,9a-dioxygenase from Pseudomonas resinovorans (2002), Biotechnol. Lett., 24, 2099-2106.
Organisms: Pseudomonas resinovorans
Substrates and products: 9-fluorenone + NAD(P)H + H+ + O2 -> 1,1a-dihydroxy-1-hydrofluoren-9-one + NAD(P)+ (product: angular dioxygenation, yield 8-12%); biphenyl + NAD(P)H + H+ + O2 -> cis-2,3-dihydroxy-2,3-dihydrobiphenyl + 2-hydroxybiphenyl + 3-hydroxybiphenyl + NAD(P)+ (product: lateral dioxygenation to cis-2,3-dihydroxy-2,3-dihydrobiphenyl, yield 85-90%, and to dihydrodiol, yield 9-11%); carbazole + NAD(P)H + H+ + O2 -> 2'-aminobiphenyl-2,3-diol + NAD(P)+ (best substrate; product: angular dioxygenation, yield 70-80%); dibenzofuran + NAD(P)H + H+ + O2 -> 2,2',3-trihydroxybiphenyl + NAD(P)+ (product: angular dioxygenation, yield 60-65%); dibenzothiophene + NADH + H+ + O2 -> dibenzothiophene sulfoxide + NAD+ + H2O (product: monooxygenation, yield 99-100%); fluorene + NAD(P)H + H+ + O2 -> 9-fluorenol + ? + NAD(P)+ (product: monooxygenation to 9-fluorenol, yield 3-5%, and lateral dioxygenation to dihydrodiol, yield 5-8%); naphthalene + NAD(P)H + H+ + O2 -> cis-1,2-dihydroxy-1,2-dihydronaphthalene + 1-naphthol + NAD(P)+ (product: lateral dioxygenation, yield 65-70%)
Cofactors: NAD(P)H
Cloning: expression of genes CARAaAcAd in Escherichia coli

Maeda, R.; Ishii, T.; Ito, Y.; Zulkharnain, A.B.; Iwata, K.; Omori, T. Isolation and characterization of the gene encoding the chloroplast-type ferredoxin component of carbazole 1,9alpha-dioxygenase from a putative Kordiimonas sp. (2010), Biotechnol. Lett., 32, 1725-1731.
Organisms: Kordiimonas gwangyangensis
Substrates and products: biphenyl + NAD(P)H + H+ + O2 -> 2-hydroxybiphenyl + 3-hydroxybiphenyl + biphenyl dihydrodiol + NAD(P)+ (product: in Escherichia coli expressing terminal oxygenase gene CarAa and ferredoxin component gene CarAc, ratio of products depends on reaction time. Synthesis of up to 46% biphenyl dihydrodiol); carbazole + NAD(P)H + H+ + O2 -> 2'-aminobiphenyl-2,3-diol + NAD(P)+ (product: 100% 2'-aminobiphenyl-2,3-diol in Escherichia coli expressing terminal oxygenase gene CarAa and ferredoxin component gene CarAc); dibenzo-p-dioxin + NAD(P)H + H+ + O2 -> 2,2',3-trihydroxybiphenyl ether + NAD(P)+ (product: 26% 2,2',3-trihydroxybiphenyl ether in Escherichia coli expressing terminal oxygenase gene CarAa and ferredoxin component gene CarAc); dibenzofuran + NAD(P)H + H+ + O2 -> 2,2',3-trihydroxybiphenyl + NAD(P)+ (product: 74% 2,2',3-trihydroxybiphenyl in Escherichia coli expressing terminal oxygenase gene CarAa and ferredoxin component gene CarAc); fluorene + NAD(P)H + H+ + O2 -> 9-fluorenone + 9-fluorenol + monohydroxyfluorene + fluorene dihydrodiol + NAD(P)+ (product: in Escherichia coli expressing terminal oxygenase gene CarAa and ferredoxin component gene CarAc, ratio of products depends on reaction time); naphthalene + NAD(P)H + H+ + O2 -> 1-naphthol + cis-1,2-dihydroxy-1,2-dihydronaphthalene + NAD(P)+ (product: 7.3% 1-naphthol and 93% cis-1,2-dihydroxy-1,2-dihydronaphthalene in Escherichia coli expressing terminal oxygenase gene CarAa and ferredoxin component gene CarAc); phenanthrene + NAD(P)H + H+ + O2 -> phenanthrene dihydrodiol + monohydroxyphenanthrene + NAD(P)+ (product: 70% phenanthrene dihydrodiol and 9% monohydroxyphenanthrene in Escherichia coli expressing terminal oxygenase gene CarAa and ferredoxin component gene CarAc)
Cofactors: NAD(P)H
Cloning: expression in Escherichia coli
Names used: CarAc (ferredoxin componentof the CARDO system, gene name)

Sato, S.I.; Nam, J.W.; Kasuga, K.; Nojiri, H.; Yamane, H.; Omori, T. Identification and characterization of genes encoding carbazole 1,9a-dioxygenase in Pseudomonas sp. strain CA10 (1997), J. Bacteriol., 179, 4850-4858.
Organisms: Pseudomonas sp., Pseudomonas sp. CA10
Protein: O34807 (terminal oxygenase subunit, gene name CarAa, CarAb) [Pseudomonas sp., Pseudomonas sp. CA10]
Substrates and products: anthracene + NAD(P)H + H+ + O2 -> cis-1,2-dihydroxy-1,2-dihydroanthracene + NAD(P)+ (18 h reaction time, 8.7% substrate remaining) [Pseudomonas sp., Pseudomonas sp. CA10]; biphenyl + NAD(P)H + H+ + O2 -> cis-2,3-dihydroxy-2,3-dihydrobiphenyl + NAD(P)+ (18 h reaction time, 0% substrate remaining) [Pseudomonas sp., Pseudomonas sp. CA10]; carbazole + NAD(P)H + H+ + O2 -> 2'-aminobiphenyl-2,3-diol + NAD(P)+ (18 h reaction time, 1.3% substrate remaining) [Pseudomonas sp., Pseudomonas sp. CA10]; dibenzo-p-dioxin + NAD(P)H + H+ + O2 -> ? + NAD(P)+ (18 h reaction time, 3.9% substrate remaining) [Pseudomonas sp., Pseudomonas sp. CA10]; dibenzofuran + NAD(P)H -> ? + NAD(P)+ (18 h reaction time, 48.5% substrate remaining) [Pseudomonas sp., Pseudomonas sp. CA10]; fluoranthene + NAD(P)H + H+ + O2 -> cis-2,3-dihydroxy-2,3-dihydrofluoranthene + monohydroxyfluoranthene + NAD(P)+ [Pseudomonas sp.]; fluorene + NAD(P)H + H+ + O2 -> 9-hydroxyfluorene + NAD(P)+ (18 h reaction time, 80.8% substrate remaining) [Pseudomonas sp.]; N-ethylcarbazole + NAD(P)H + H+ + O2 -> ? + NAD(P)+ [Pseudomonas sp.]; N-methylcarbazole + NAD(P)H + H+ + O2 -> ? + NAD(P)+ [Pseudomonas sp.]; naphthalene + NAD(P)H + H+ + O2 -> cis-1,2-dihydroxy-1,2-dihydronaphthalene + NAD(P)+ (18 h reaction time, 23.6% substrate remaining) [Pseudomonas sp.]; phenanthrene + NAD(P)H + H+ + O2 -> ? + NAD(P)+ (18 h reaction time, 5.4% substrate remaining) [Pseudomonas sp.]; phenazine + NAD(P)H + H+ + O2 -> ? + NAD(P)+ [Pseudomonas sp.]; phenothiazine + NAD(P)H + H+ + O2 -> ? + NAD(P)+ (18 h reaction time, 7.6% substrate remaining) [Pseudomonas sp.]; phenoxathiin + NAD(P)H + H+ + O2 -> 2,2',3-trihydroxydiphenyl sulfide + NAD(P)+ (18 h reaction time, 25% substrate remaining) [Pseudomonas sp.]; phenoxazine + NAD(P)H + H+ + O2 -> ? + NAD(P)+ (18 h reaction time, 1.1% substrate remaining) [Pseudomonas sp.]; xanthene + NAD(P)H + H+ + O2 -> 2,2',3-trihydroxydiphenylmethane + NAD(P)+ (18 h reaction time, 52.8% substrate remaining) [Pseudomonas sp.]
Cofactors: NAD(P)H [Pseudomonas sp.]
Subunits: x * 43000, SDS-PAGE and calculated, subunit CarAa [Pseudomonas sp.]
Molecular weight: 43000 Da (x * 43000, SDS-PAGE and calculated, subunit CarAa) [Pseudomonas sp.]

Nojiri, H.; Nam, J.W.; Kosaka, M.; Morii, K.I.; Takemura, T.; Furihata, K.; Yamane, H.; Omori, T. Diverse oxygenations catalyzed by carbazole 1,9a-dioxygenase from Pseudomonas sp. strain CA10 (1999), J. Bacteriol., 181, 3105-3113.
Organisms: Pseudomonas sp., Pseudomonas sp. CA10
Substrates and products: anthracene + NAD(P)H + H+ + O2 -> cis-1,2-dihydroxy-1,2-dihydroanthracene + NAD(P)+ [Pseudomonas sp., Pseudomonas sp. CA10]; biphenyl + NAD(P)H + H+ + O2 -> cis-2,3-dihydroxy-2,3-dihydrobiphenyl + NAD(P)+ (product: cis dihydroxylation) [Pseudomonas sp., Pseudomonas sp. CA10]; dibenzothiophene + NAD(P)H + H+ + O2 -> dibenzothiophene-5-oxide + NAD(P)+ (product: monooxygenation) [Pseudomonas sp., Pseudomonas sp. CA10]; fluoranthene + NAD(P)H + H+ + O2 -> cis-2,3-dihydroxy-2,3-dihydrofluoranthene + monohydroxyfluoranthene + NAD(P)+ [Pseudomonas sp., Pseudomonas sp. CA10]; fluorene + NAD(P)H + H+ + O2 -> 9-hydroxyfluorene + NAD(P)+ (product: monooxygenation) [Pseudomonas sp., Pseudomonas sp. CA10]; naphthalene + NAD(P)H + H+ + O2 -> cis-1,2-dihydroxy-1,2-dihydronaphthalene + NAD(P)+ (product: cis dihydroxylation) [Pseudomonas sp.]; phenanthrene + NAD(P)H + H+ + O2 -> ? + NAD(P)+ (product: products are three dihydrodiols) [Pseudomonas sp.]; phenoxathiin + NAD(P)H + H+ + O2 -> 2,2',3-trihydroxydiphenyl sulfide + NAD(P)+ (product: angular dioxygenation by CARDO occurs at the angular position adjacent to the oxygen atom to yield hetero ring-cleaved compounds) [Pseudomonas sp.]; xanthene + NAD(P)H + H+ + O2 -> 2,2',3-trihydroxydiphenylmethane + NAD(P)+ (product: angular dioxygenation) [Pseudomonas sp.]
Cloning: expression in Escherichia coli [Pseudomonas sp.]

Nojiri, H.; Ashikawa, Y.; Noguchi, H.; Nam, J.W.; Urata, M.; Fujimoto, Z.; Uchimura, H.; Terada, T.; Nakamura, S.; Shimizu, K.; Yoshida, T.; Habe, H.; Omori, T. Structure of the terminal oxygenase component of angular dioxygenase, carbazole 1,9a-dioxygenase (2005), J. Mol. Biol., 351, 355-370.
Organisms: Janthinobacterium sp. J3
Crystal structure: crystal structure of oxygenase component CARDO-O at a resolution of 1.95 A, and of selenomethione derivative to 2.3 A resolution. The alpha3 trimeric overall structure of the CARDO-O molecule roughly corresponds to the alpha3 partial structures of other terminal oxygenase components of Rieske non-heme iron oxygenase systems that have the alpha3beta3 configuration and reveals the presence of the specific loops that interact with a neighboring subunit. The shape of the substrate-binding pocket of CARDO-O is markedly different from those of other oxygenase components involved in naphthalene and biphenyl degradation pathways. Docking simulations suggest that carbazole binds to the substrate-binding pocket in a manner suitable for catalysis of angular dioxygenation
Cloning: expression of C-terminal His-tagged form of terminal oxygenase CarAaJ3 in Escherichia coli

Inoue, K.; Ashikawa, Y.; Umeda, T.; Abo, M.; Katsuki, J.; Usami, Y.; Noguchi, H.; Fujimoto, Z.; Terada, T.; Yamane, H.; Nojiri, H. Specific Interactions between the ferredoxin and terminal oxygenase components of a class IIB Rieske nonheme iron oxygenase, carbazole 1,9a-dioxygenase (2009), J. Mol. Biol., 392, 436-451.
Organisms: Janthinobacterium sp. J3, Nocardioides aromaticivorans, Nocardioides aromaticivorans IC177, Pseudomonas resinovorans, Pseudomonas resinovorans CA10, Sphingomonas sp., Sphingomonas sp. KA1
Crystal structure: comparison of crystal structures of the oxygenase and ferredoxin components to the CARDOs from Pseudomonas resinovorans CA10, Janthinobacterium sp. J3, Novosphingobium sp. KA1, and Nocardioides aromaticivorans IC177 which are grouped into classes III, III, IIA, and IIB, respectively. The comparison suggests residues in common between class IIB and class III CARDOs that are important for interactions between ferredoxin and oxygenase. In the class IIB CARDOs, these include His75 and Glu71 in ferredoxin and Lys20 and Glu357 in the oxygenase for electrostatic interactions, and Phe74 and Pro90 in ferredoxin and Trp21, Leu359, and Val367 in the oxygenase for hydrophobic interactions [Sphingomonas sp., Pseudomonas resinovorans, Janthinobacterium sp. J3, Nocardioides aromaticivorans]

Gai, Z.; Wang, X.; Liu, X.; Tai, C.; Tang, H.; He, X.; Wu, G.; Deng, Z.; Xu, P. The genes coding for the conversion of carbazole to catechol are flanked by IS6100 elements in Sphingomonas sp. strain XLDN2-5 (2010), PLoS One, 5, e10018.
Organisms: Sphingomonas sp., Sphingomonas sp. XLDN2-5
Protein: carAa (D5IGG0), carAc (D5IGG4) (carAa (D5IGG0): terminal oxygenase CarAa; carAc (D5IGG4): ferredoxin reductase CarAc) [Sphingomonas sp., Sphingomonas sp. XLDN2-5]
Substrates and products: carbazole + NAD(P)H + H+ + O2 -> 2'-aminobiphenyl-2,3-diol + NAD(P)+ (product: about 80% conversion in Escherichia coli harboring genes car-AaAcfdr) [Sphingomonas sp., Sphingomonas sp. XLDN2-5]
Cofactors: NAD(P)H [Sphingomonas sp.]
Expression: up-regulated (the carAaBaBbCAc gene cluster encoding carbazole 1,9a-dioxygenase, ferredoxin reductase fdr, and antRAcAdAbAa gene cluster involved in the conversion of anthranilate to catechol are induced when strain XLDN2-5 is exposed to carbazole) [Sphingomonas sp.]

Nam, J.W.; Noguchi, H.; Fujimoto, Z.; Mizuno, H.; Ashikawa, Y.; Abo, M.; Fushinobu, S.; Kobashi, N.; Wakagi, T.; Iwata, K.; Yoshida, T.; Habe, H.; Yamane, H.; Omori, T.; Nojiri, H. Crystal structure of the ferredoxin component of carbazole 1,9a-dioxygenase of Pseudomonas resinovorans strain CA10, a novel Rieske non-heme iron oxygenase system (2005), Proteins, 58, 779-789.
Organisms: Pseudomonas resinovorans, Pseudomonas resinovorans CA10
Cofactors: Ferredoxin (ferredoxin component CarAc acts as a mediator in the electron transfer from ferredoxin reductase CarAd to terminal oxygenase CarAa. It contains a Rieske [2Fe-2S] cluster, which is located at the tip of the cluster-binding domain, where it is exposed to solvent) [Pseudomonas resinovorans]
Crystal structure: crystal structure of ferredoxin component CarAc at 1.9 A resolution by molecular replacement using the structure of BphF, the biphenyl 2,3-dioxygenase ferredoxin from Burkholderia cepacia strain LB400 as a search model. CarAc is composed of three beta-sheets, and the structure can be divided into a cluster-binding domain and a basal domain. The Rieske [2Fe-2S] cluster is located at the tip of the cluster-binding domain, where it is exposed to solvent. While the overall folding of CarAc and BphF is strongly conserved, the properties of their surfaces are very different from each other. The structure of the cluster-binding domain of CarAc is more compact and protruding than that of BphF [Pseudomonas resinovorans]

Ashikawa, Y.; Fujimoto, Z.; Noguchi, H.; Habe, H.; Omori, T.; Yamane, H.; Nojiri, H. Electron transfer complex formation between oxygenase and ferredoxin components in Rieske nonheme iron oxygenase system (2006), Structure, 14, 1779-1789.
Organisms: Janthinobacterium sp. J3, Pseudomonas resinovorans, Pseudomonas resinovorans CA10
Cofactors: Ferredoxin (ferredoxin component contains two Rieske [2Fe-2S] clusters) [Pseudomonas resinovorans]
Metals and ions: Iron (ferredoxin component contains two Rieske [2Fe-2S] clusters) [Pseudomonas resinovorans]
Crystal structure: crystal structures of the nonreduced, reduced, and substrate-bound binary complexes of terminal oxygenase CARDO-O from Janthinobacterium sp. J3 with its electron donor, ferredoxin CARDO-F from Pseudomonas resinovorans CA10 at 1.9, 1.8, and 2.0 A resolutions, respectively. The structures provide a structure-based interpretation of intercomponent electron transfer between two Rieske [2Fe-2S] clusters of ferredoxin and oxygenase in a Rieske nonheme iron oxygenase system. Three molecules of CARDO-F bind to the subunit boundary of one CARDO-O trimeric molecule, and specific binding created by electrostatic and hydrophobic interactions with conformational changes suitably aligns the two Rieske clusters for electron transfer. Additionally, conformational changes upon binding carbazole results in the closure of a lid over the substrate-binding pocket, thereby seemingly trapping carbazole at the substrate-binding site [Pseudomonas resinovorans, Janthinobacterium sp. J3]

Ashikawa, Y.; Fujimoto, Z.; Usami, Y.; Inoue, K.; Noguchi, H.; Yamane, H.; Nojiri, H. Structural insight into the substrate- and dioxygen-binding manner in the catalytic cycle of rieske nonheme iron oxygenase system, carbazole 1,9a-dioxygenase (2012), BMC Struct. Biol., 12, 15.
Organisms: Janthinobacterium sp.
Protein: carAa (Q84II6)
Reaction and mechanism: 9H-carbazole + NAD(P)H + H+ + O2 = 2'-aminobiphenyl-2,3-diol + NAD(P)+ (catalytic mechanism is as follows: When the Rieske cluster is reduced, substrate binding induces several conformational changes that create room for oxygen binding. Dioxygen bound in a side-on fashion onto nonheme iron is activated by reduction to the peroxo state [Fe(III)-(hydro)peroxo]. This state may react directly with the bound substrate, or O-O bond cleavage may occur to generate Fe(V)-oxo-hydroxo species prior to the reaction. After producing a cisdihydrodiol, the product is released by reducing the nonheme iron)
Crystal structure: crystal structures of the reduced carbazole-bound, dioxygen-bound, and both carbazole- and dioxygen-bound subunits CARDO-O:CARDO-F binary complex structures at 1.95, 1.85, and 2.00 A resolution, using the catalytic terminal oxygenase subunit from Janthinobacterium sp. J3 and ferredoxin from Pseudomonas resinovorans CA10. Catalytic mechanism is as follows: When the Rieske cluster is reduced, substrate binding induces several conformational changes that create room for oxygen binding. Dioxygen bound in a side-on fashion onto nonheme iron is activated by reduction to the peroxo state [Fe(III)-(hydro)peroxo]. This state may react directly with the bound substrate, or OO bond cleavage may occur to generate Fe(V)-oxo-hydroxo species prior to the reaction. After producing a cis-dihydrodiol, the product is released by reducing the nonheme iron